L-proline biosynthesis in Prochlorococcus marinus subsp. pastoris (strain CCMP1986 / NIES-2087 / MED4)

Class: Amino-acid biosynthesis

Sub-pathway: L-glutamate 5-semialdehyde from L-glutamate
Step 1 of 2: Glutamate 5-kinase, gene proB (PMM0788), UniProt Q7V1R7, EC 2.7.2.11
  L-glutamate + ATP = L-glutamyl 5-phosphate + ADP [RHEA:14877]
  Location: Cytoplasm
  Function: Catalyzes the transfer of a phosphate group to glutamate to form L-glutamate 5-phosphate.
  Evidence for the pathway: by sequence model
Step 2 of 2: Gamma-glutamyl phosphate reductase, gene proA (PMM0590), UniProt Q7V293, EC 1.2.1.41
  L-glutamate 5-semialdehyde + phosphate + NADP(+) = L-glutamyl 5-phosphate + NADPH + H(+) [RHEA:19541]
  Location: Cytoplasm
  Function: Catalyzes the NADPH-dependent reduction of L-glutamate 5-phosphate into L-glutamate 5-semialdehyde and phosphate. The product spontaneously undergoes cyclization to form 1-pyrroline-5-carboxylate.
  Evidence for the pathway: by sequence model
